Candidate Homo sapiens genes, from OCR of the figure and alias matching: IL6, TNF, MPO

Caption: The proposed pathway of SARS-CoV-2 infection associated with uncontrolled immune response and cytokine storm generating myeloperoxidase (MPO) and reactive oxygen spcies (ROS) resulting in decreased NO and vasoconstriction, decreased O2 and hypoxia, and vitamin B12 deficiency through tetrapyrrole ring destruction mechanism, and the prevention by melatonin.
Paper: Melatonin interferes with COVID-19 at several distinct ROS-related steps. Olivia G. Camp, et al. J Inorg Biochem. 2021 Oct;223:111546-111546. PMC8285369, F1
Pathway figure: Melatonin interferes with COVID-19 at several distinct ROS-related steps
